L-lysine biosynthesis via DAP pathway in Clostridium botulinum (strain ATCC 19397 / Type A)

Class: Amino-acid biosynthesis

Sub-pathway: LL-2,6-diaminopimelate from (S)-tetrahydrodipicolinate (acetylase route)
Step 1 of 3: 2,3,4,5-tetrahydropyridine-2,6-dicarboxylate N-acetyltransferase, gene dapH (CLB_3191), UniProt A7FYA5, EC 2.3.1.89
  (S)-2,3,4,5-tetrahydrodipicolinate + acetyl-CoA + H2O = L-2-acetamido-6-oxoheptanedioate + CoA [RHEA:13085]
  Evidence for the pathway: by sequence model
